Reaction: primary alcohol (CHEBI:15734) + 2 iron(3+) (CHEBI:29034) => aldehyde (CHEBI:17478) + 2 hydron (CHEBI:15378) + 2 iron(2+) (CHEBI:29033)

Catalytic residues:
- Asp299 (Asp297 in PDB 1g72 chain A, CATH 2.140.10.10): metal ligand, proton acceptor, proton donor
- Asn257 (Asn255 in PDB 1g72 chain A, CATH 2.140.10.10): metal ligand
- Glu173 (Glu171 in PDB 1g72 chain A, CATH 2.140.10.10): metal ligand, proton acceptor, proton donor

Mechanism proposal 1 (rating 3 of 3): In this computationally proposed mechanism, the reaction is initiated by the abstraction of a proton from the alcohol substrate by the general base Glu117. Simultaneously, a hydride is transferred to C'5 of PQQ, forming PQQH-. The aldehyde product then leaves the active site via an unknown pathway. The proton from Glu171 is transferred to Asp297, where it is positioned correctly to be abstracted by the alkoxide of PQQH-, forming PQQH. Quantum mechanical modelling then suggests Glu171 acts as a general base through a water molecule to initiate enolisation of PQQH to PQQH2. The presence of a calcium divalent cation within the active site polarises the PQQ carbonyl towards accepting a hydride. The exact route that the electrons and protons take out of the active site to the heme of the bound cytochrome cL during the reduction of PQQ is unknown (due to lack of crystal structure with the cytochrome bound). It is assumed that the electrons will take the shortest route and may be the conserved disulfide ring, Asp105 and Asn52 and water molecules. The protons from the quinol are thought to be released to the periplasm through a hydrogen bonded network of proton donor and acceptor groups. This is thought to involve Asp303, Arg331. Glu177 and a channel of water molecules leading out of the active site [PMID:12686102].
Step 1. Glu171 as the catalytic base, abstracting the alcohol hydroxyl proton and initiating hydride transfer to the C5 carbonyl of PQQ. The aldehyde product then leaves the active site via an unknown pathway.
Step 2. Glu171 donates a proton to Asp297.
Step 3. Asp297, which is thought to be correctly positioned to act as a general acid towards the alkoxide anion of PQQH-, forming PQQH.
Step 4. Computer modelling studies, which support the alternative hydride mechanism suggest that Glu171 acts as a general base through a water molecule to initiate enolisation of PQQH to PQQH2.
Step 5. In the first step of the reduction of PQQ, a single electron and single proton are lost from the cofactor.
Step 6. In the final step of the reduction of PQQ, a single electron is lost from the cofactor.
Step 7. In an inferred return step, Glu171 is deprotonated by a water molecule.
Chemical components: native state of cofactor regenerated, inferred reaction step, native state of enzyme regenerated, hydride transfer, proton relay, electron transfer, proton transfer
References: (PMID:7818466); (PMID:15273299); (PMID:9930981); (PMID:12686102); (PMID:15520392); (PMID:26440996)

Mechanism proposal 2 (rating 2 of 3): In this original addition/elimination mechanism proposal, Asp297 is the only general acid/base. In this mechanism Asp297 abstracts a proton from the alcohol substrate, which initiates a nucleophilic attack on the PQQ cofcator. The cofactor then undergoes an intramolecular elimination to produce the formic acid product. PQQ is then regenerated through two successive single electron transfers from PQQ to cytochrome cL. However, the exact route that the electrons and protons take out of the active site to the heme of the bound cytochrome cL during the reduction of PQQ is unknown (due to lack of crystal structure with the cytochrome bound). It is assumed that the electrons will take the shortest route and may be the conserved disulfide ring, Asp105 and Asn52 and water molecules. The protons from the quinol are thought to be released to the periplasm through a hydrogen bonded network of proton donor and acceptor groups. This is thought to involve Asp303, Arg331. Glu177 and a channel of water molecules leading out of the active site [PMID:12686102].
Step 1. Asp297 deprotonates the alcohol group of the primary alcohol, which initiates a nucleophilic attack on the C5 of PQQ.
Step 2. The oxyanion of PQQ deprotonates Asp297.
Step 3. The oxygen of the PQQ C6 carbonyl group abstracts a proton from the bound primary alcohol, eliminating the reduced PQQ and forming the aldehyde product.
Step 4. In the first step of the reduction of PQQ, a single electron and single proton are lost from the cofactor.
Step 5. In the final step of the reduction of PQQ, a single electron and single proton are lost from the cofactor.
Chemical components: bimolecular nucleophilic addition, electron transfer, cofactor used, overall reactant used, intermediate formation, proton transfer, intramolecular elimination
References: (PMID:7818466); (PMID:9930981); (PMID:17215371)

The enzyme is methanol dehydrogenase (cytochrome c) (EC 1.1.2.7), M-CSA entry 99. Reference protein:  (P38539) of Methylophilus methylotrophus (Bacterium W3A1); moxI (P38540) of Methylophilus methylotrophus (Bacterium W3A1).
Methanol dehydrogenase (MEDH) is a periplasmic quinoprotein. It catalyses the oxidation of methanol and other small alcohols to the corresponding aldehyde with the release of two protons and two electrons. The enzyme uses the pyrroloquinolinequinone (PQQ) cofactor. MEDH is an H2L2 heterotetramer, made of two heavy (H) chains and two light (L) chains. Each H subunit contains one molecule of the prosthetic group PQQ, which is non-covalently bound to the polypeptide chain, as well as one calcium ion which is catalytically essential. There is no interaction between the L chains which fold around the surface of the H chains.
